Organism: Rattus norvegicus

Ligands in cell-cell communication lists:
- Nrxn1 (Neurexin-1): listed by ConnectomeDB2025; PMID 17042500
- Nrxn2 (Neurexin-2): listed by ConnectomeDB2025; inferred from the human pair; PMID 21424692

Receptor: Nlgn2
Protein name: Neuroligin-2